# C1y-C1y:C5x+*-*+O7x:C1b+C1z-C1b+C1z; C5x-C7x:C1y+*-*+O7x:C2x+O5x-C2x+O6a
KEGG reaction class RC03033 (atom-type changes at the reaction centre, the different atoms and the matched atoms)

Substrate-product pairs
[(1R)-2,2,3-Trimethyl-5-oxocyclopent-3-enyl]acetyl-CoA / [(2R)-3,3,4-Trimethyl-6-oxo-3,6-dihydro-1H-pyran-2-yl]acetyl-CoA

Reactions
[(1R)-2,2,3-Trimethyl-5-oxocyclopent-3-enyl]acetyl-CoA + Oxygen + NADPH + H+ <=> [(2R)-3,3,4-Trimethyl-6-oxo-3,6-dihydro-1H-pyran-2-yl]acetyl-CoA + NADP+ + H2O (R10044)

Pathways
Pinene, camphor and geraniol degradation (rn00907)
Microbial metabolism in diverse environments (rn01120)

Orthologs
(2,2,3-trimethyl-5-oxocyclopent-3-enyl)acetyl-CoA 1,5-monooxygenase [EC:1.14.13.160] (K21730)
